Data on one enzyme class from the literature (BRENDA)
Substrates and products in Streptococcus pneumoniae: acetyl-CoA + H2O -> acetate + CoA (very low activity) [Khandokar 2016]; arachidonyl-CoA + H2O -> arachidonate + CoA (very low activity) [Khandokar 2016]; butyryl-CoA + H2O -> butanoate + CoA (low activity) [Khandokar 2016]; decanoyl-CoA + H2O -> decanoate + CoA (highest activity) [Khandokar 2016]; dodecanoyl-CoA + H2O -> dodecanoate + CoA (high activity) [Khandokar 2016]; hexanoyl-CoA + H2O -> hexanoate + CoA [Khandokar 2016]; no activity with malonyl-CoA, palmitoyl-CoA, and stearoyl-CoA [Khandokar 2016]; myristoyl-CoA + H2O -> myristate + CoA (very low activity) [Khandokar 2016]; octanoyl-CoA + H2O -> octanoate + CoA (high activity) [Khandokar 2016]; palmitoyl-CoA + H2O -> palmitate + CoA [Khandokar 2016]; phenylacetyl-CoA + H2O -> phenylacetate + CoA (low activity. The wild type enzyme displays a greater activity for phenylacetyl-CoA than very short and long chain saturated fatty acyl-CoA substrates) [Khandokar 2016]
kcat in Streptococcus pneumoniae: 6.5 s-1 for phenylacetyl-CoA (wild type enzyme, at pH 7.6 and 21°C) [Khandokar 2016]; 32.8 s-1 for decanoyl-CoA (wild type enzyme, at pH 7.6 and 21°C) [Khandokar 2016]
kcat/KM in Streptococcus pneumoniae: 72 mM-1 s-1 for phenylacetyl-CoA (wild type enzyme, at pH 7.6 and 21°C) [Khandokar 2016]; 180 mM-1 s-1 for decanoyl-CoA (wild type enzyme, at pH 7.6 and 21°C) [Khandokar 2016]
Variants in Streptococcus pneumoniae: D52A (the mutant has completely abolished activity) [Khandokar 2016]; N37A (the mutant has completely abolished activity) [Khandokar 2016]; T68A (the mutant shows a marked reduction in activity compared to the wild type enzyme) [Khandokar 2016]
Subunits in Streptococcus pneumoniae: tetramer [Khandokar 2016]
Crystal structure in Streptococcus pneumoniae: hanging drop vapor diffusion method. Crystals of wild type enzyme and mutants N37A, D52A, and T68A are obtained in conditions composed of 200 mM ammonium tartrate dibasic, 20% (w/v) PEG 3350, 100 mM Tris, pH 7.5; 200 mM lithium sulfate, 100 mM Tris-HCl, 30% (w/v) PEG 4000, 200 mM magnesium chloride, PEG 400, 100 mM HEPES, pH 7.5; 200 mM magnesium chloride, 14% (w/v) PEG 3350, 100 mM Tris, pH 6.0, respectively [Khandokar 2016]
Cloning in Streptococcus pneumoniae: expressed in Escherichia coli BL21(DE3) cells [Khandokar 2016]
Purification in Streptococcus pneumoniae: HisTrap affinity column chromatography and gel filtration [Khandokar 2016]
Reaction and mechanism in Thauera aromatica: phenylglyoxylyl-CoA + H2O = phenylglyoxylate + CoA (This is the second step in the conversion of phenylacetyl-CoA to phenylglyoxylate, the first step being carried out by EC 1.17.5.1, phenylacetyl-CoA dehydrogenase) [Schneider 1998]
Natural substrates and products in Thauera aromatica: phenylglyoxylyl-CoA + H2O -> phenylglyoxylate + CoA (involved in anaerobic metabolism of phenylalanine, catalyzes the second step in the conversion of phenylacetyl-CoA to phenylglyoxylate, the first step being carried out by EC 1.17.5.1) [Rhee 1999]; catalyzes the second step in the conversion of phenylacetyl-CoA to phenylglyoxylate, the first step being carried out by EC 1.17.5.1 [Schneider 1998]
Substrates and products in Thauera aromatica: not: phenylacetyl-CoA [Rhee 1999]; phenylglyoxylyl-CoA + H2O -> phenylglyoxylate + CoA [Rhee 1999, Schneider 1998]; phenylglyoxylyl-CoA + H2O -> phenylglyoxylate + CoA (hydrolytic release of coenzyme A from phenylglyoxylyl-CoA) [Rhee 1999]
Localisation in Thauera aromatica: membrane (bound) [Rhee 1999]
pH optimum in Thauera aromatica: 7.5 (assay at) [Rhee 1999, Schneider 1998]
Temperature optimum in Thauera aromatica: 30 °C (assay at) [Rhee 1999, Schneider 1998]
Substrates and products in Penicillium chrysogenum: p-nitrophenyl acetate + H2O -> p-nitrophenol + acetate (hydrolyzes p-nitrophenyl acetate at the same rate as phenylacetyl-CoA or phenoxyacetylglycine) [Brian 1975]; phenoxyacetyl-CoA + H2O -> phenoxyacetate + CoA (approximately 5fold higher activity than with phenylacetyl-CoA) [Brian 1975]; phenoxyacetylglycine + H2O -> ? (hydrolyzes phenoxyacetylglycine at the same rate as phenylacetyl-CoA or p-nitrophenyl acetate) [Brian 1975]; phenylacetyl-CoA + H2O -> phenylacetate + CoA (hydrolyzes phenylacetyl-CoA at the same rate as p-nitrophenyl acetate or phenoxyacetylglycine, approximately 5fold lower activity as with phenoxyacetyl-CoA) [Brian 1975]
Inhibitors (-) in Penicillium chrysogenum: sensitive to SH group inhibitors [Brian 1975]
KM in Penicillium chrysogenum: 3.95 mM for phenylacetyl-CoA [Brian 1975]
Molecular weight in Penicillium chrysogenum: 25000 Da (gel filtration) [Brian 1975]
pH optimum in Penicillium chrysogenum: 7.6-7.8 [Brian 1975]
Oxidation stability in Penicillium chrysogenum: thiols are necessary during purification to prevent oxidation [Brian 1975]
Purification in Penicillium chrysogenum: 130fold [Brian 1975]
Substrates and products in Streptococcus pneumoniae ATCC BAA-334: acetyl-CoA + H2O -> acetate + CoA (very low activity) [Khandokar 2016]; butyryl-CoA + H2O -> butanoate + CoA (low activity) [Khandokar 2016]; no activity with malonyl-CoA, palmitoyl-CoA, and stearoyl-CoA [Khandokar 2016]; myristoyl-CoA + H2O -> myristate + CoA (very low activity) [Khandokar 2016]; palmitoyl-CoA + H2O -> palmitate + CoA [Khandokar 2016]

Enzyme: EC 3.1.2.25: phenylacetyl-CoA hydrolase.
BRENDA pathways: acetate fermentation; acetyl CoA biosynthesis; lipid metabolism
KEGG pathways: Biosynthesis of unsaturated fatty acids; Fatty acid elongation; Phenylalanine metabolism; Pyruvate metabolism
MetaCyc pathways: bacterial bioluminescence; cutin biosynthesis; phenylacetate degradation II (anaerobic); sporopollenin precursors biosynthesis; stearate biosynthesis I (animals); stearate biosynthesis III (fungi); suberin monomers biosynthesis
Protein in Streptococcus pneumoniae: A0A0M3KL39 [Khandokar 2016]
Names used in Streptococcus pneumoniae: PaaI [Khandokar 2016]; PaaI thioesterase [Khandokar 2016]
Protein in Thauera aromatica: strain DSM 6984 [Rhee 1999, Schneider 1998]
Names used in Thauera aromatica: an enzyme preparation of phenylacetyl-CoA:acceptor oxidoreductase, EC 1.17.5.1, catalyzes the second step in the conversion of phenylacetyl-CoA to phenylglyoxylate, the first step being carried out by EC 1.17.5.1, may be an additional membrane-bound enzyme or more likely one of the subunits of phenylacetyl-CoA:acceptor oxidoreductase is responsible for the hydrolysis of phenylglyoxylyl-CoA [Rhee 1999]; an enzyme preparation of phenylacetyl-CoA:acceptor oxidoreductase, EC 1.17.5.1, catalyzes the second step in the conversion of phenylacetyl-CoA to phenylglyoxylate, the first step being carried out by EC 1.17.5.1 [Schneider 1998]
Protein in Penicillium chrysogenum: studied in [Brian 1975]
Names used in Penicillium chrysogenum: phenylacetyl coenzyme A hydrolase [Brian 1975]
Protein in Streptococcus pneumoniae ATCC BAA-334: A0A0M3KL39 [Khandokar 2016]

References:
[Rhee 1999] Rhee, S.K.; Fuchs, G. Phenylacetyl-CoA:acceptor oxidoreductase, a membrane-bound molybdenum-iron-sulfur enzyme involved in anaerobic metabolism of phenylalanine in the denitrifying bacterium Thauera aromatica (1999), Eur. J. Biochem., 262, 507-515.
[Schneider 1998] Schneider, S.; Fuchs, G. Phenylacetyl-CoA:acceptor oxidoreductase, a new a-oxidizing enzyme that produces phenylglyoxylate. Assay, membrane localization, and differential production in Thauera aromatica (1998), Arch. Microbiol., 169, 509-516.
[Brian 1975] Brian, S. Phenylacetyl coenzyme A hydrolase (1975), Methods Enzymol., 43, 482-487.
[Khandokar 2016] Khandokar, Y.; Srivastava, P.; Sarker, S.; Swarbrick, C.; Aragao, D.; Cowieson, N.; Forwood, J. Structural and functional characterization of the PaaI thioesterase from Streptococcus pneumoniae reveals a dual specificity for phenylacetyl-CoA and medium-chain fatty Acyl-CoAs and a novel CoA-induced fit mechanism (2016), J. Biol. Chem., 291, 1866-1876 .